MNXR128179: triacylglycerol lipase

Reaction: 1-octanoylglycerol (MNXM146858) + H2O (WATER) = H(+) (MNXM1) + octanoate (MNXM750) + glycerol (MNXM89612)
Mass and charge balanced.
Compounds:
- 1-octanoylglycerol (MNXM146858; chebi:85241), C11H22O4, charge 0, SMILES CCCCCCCC(=O)OCC(O)CO
- H2O (WATER; mnx:WATER), H2O, charge 0, SMILES [H]O[H]
- H(+) (MNXM1; mnx:PROTON), H, charge 1, SMILES [H+]
- octanoate (MNXM750; chebi:25646), C8H15O2, charge -1, SMILES CCCCCCCC(=O)[O-]
- glycerol (MNXM89612; chebi:17754), C3H8O3, charge 0, SMILES OCC(O)CO
EC numbers: 3.1.1.3 (triacylglycerol lipase)

The same reaction in each source database:
- Rhea 44328: 1-octanoylglycerol + H2O = octanoate + glycerol + H(+)
- SABIO-RK 10285: H2O + 1-Monocaprylin = Glycerol + Octanoate
